IMP biosynthesis via de novo pathway in Corynebacterium glutamicum (strain R)

Class: Purine metabolism

Sub-pathway: 5-amino-1-(5-phospho-D-ribosyl)imidazole-4-carboxamide from 5-amino-1-(5-phospho-D-ribosyl)imidazole-4-carboxylate
Step 1 of 2: Phosphoribosylaminoimidazole-succinocarboxamide synthase, gene purC (cgR_2499), UniProt A4QGZ4, EC 6.3.2.6
  5-amino-1-(5-phospho-D-ribosyl)imidazole-4-carboxylate + L-aspartate + ATP = (2S)-2-[5-amino-1-(5-phospho-beta-D-ribosyl)imidazole-4-carboxamido]succinate + ADP + phosphate + 2 H(+) [RHEA:22628]
  Evidence for the pathway: by sequence model

Sub-pathway: 5-formamido-1-(5-phospho-D-ribosyl)imidazole-4-carboxamide from 5-amino-1-(5-phospho-D-ribosyl)imidazole-4-carboxamide (10-formyl THF route)
Step 1 of 1: Bifunctional purine biosynthesis protein PurH, gene purH (cgR_0976), UniProt A4QCK4, EC 2.1.2.3, 3.5.4.10
  (6R)-10-formyltetrahydrofolate + 5-amino-1-(5-phospho-beta-D-ribosyl)imidazole-4-carboxamide = 5-formamido-1-(5-phospho-D-ribosyl)imidazole-4-carboxamide + (6S)-5,6,7,8-tetrahydrofolate [RHEA:22192]
  IMP + H2O = 5-formamido-1-(5-phospho-D-ribosyl)imidazole-4-carboxamide [RHEA:18445]
  Evidence for the pathway: by sequence model

Sub-pathway: IMP from 5-formamido-1-(5-phospho-D-ribosyl)imidazole-4-carboxamide
Step 1 of 1: Bifunctional purine biosynthesis protein PurH, gene purH (cgR_0976), UniProt A4QCK4, EC 2.1.2.3, 3.5.4.10
  (6R)-10-formyltetrahydrofolate + 5-amino-1-(5-phospho-beta-D-ribosyl)imidazole-4-carboxamide = 5-formamido-1-(5-phospho-D-ribosyl)imidazole-4-carboxamide + (6S)-5,6,7,8-tetrahydrofolate [RHEA:22192]
  IMP + H2O = 5-formamido-1-(5-phospho-D-ribosyl)imidazole-4-carboxamide [RHEA:18445]
  Evidence for the pathway: by sequence model

Sub-pathway: N(2)-formyl-N(1)-(5-phospho-D-ribosyl)glycinamide from N(1)-(5-phospho-D-ribosyl)glycinamide (formate route)
Step 1 of 1: Formate-dependent phosphoribosylglycinamide formyltransferase, gene purT (cgR_2662), UniProt A4QHG1, EC 6.3.1.21
  N(1)-(5-phospho-beta-D-ribosyl)glycinamide + formate + ATP => N(2)-formyl-N(1)-(5-phospho-beta-D-ribosyl)glycinamide + ADP + phosphate + H(+) [RHEA:24829]
  Function: Involved in the de novo purine biosynthesis. Catalyzes the transfer of formate to 5-phospho-ribosyl-glycinamide (GAR), producing 5-phospho-ribosyl-N-formylglycinamide (FGAR). Formate is provided by PurU via hydrolysis of 10-formyl-tetrahydrofolate.
  Evidence for the pathway: by sequence model

Sub-pathway: 5-amino-1-(5-phospho-D-ribosyl)imidazole from N(2)-formyl-N(1)-(5-phospho-D-ribosyl)glycinamide
Step 1 of 2: Phosphoribosylformylglycinamidine synthase subunit PurL, gene purL (cgR_2491), UniProt A4QGY6, EC 6.3.5.3
  N(2)-formyl-N(1)-(5-phospho-beta-D-ribosyl)glycinamide + L-glutamine + ATP + H2O = 2-formamido-N(1)-(5-O-phospho-beta-D-ribosyl)acetamidine + L-glutamate + ADP + phosphate + H(+) [RHEA:17129]
  Location: Cytoplasm
  Evidence for the pathway: by sequence model
